Sphingomyelins
Mus musculus, Comparative Toxicogenomics Database, MeSH D013109

Interactions in context:
- BMAL1 gene mutant form results in increased abundance of Sphingomyelins (PMID 27056296)
- [[CYP3A11 protein co-treated with CYP3A16 protein co-treated with CYP3A25 protein co-treated with CYP3A41A protein co-treated with CYP3A44 protein co-treated with CYP3A57 protein co-treated with CYP3A59 protein] affects the susceptibility to Dietary Fats] which affects the abundance of Sphingomyelins (PMID 29738703)
- [NR5A2 gene mutant form results in increased susceptibility to Dietary Fats] which results in increased abundance of Sphingomyelins (PMID 29515023)
- [Magnesium Chloride co-treated with Phosphatidylserines] promotes the reaction [SMPD3 protein results in increased degradation of Sphingomyelins] (PMID 12566438)

Effects on cell and tissue processes:
- [[Dietary Fats results in increased susceptibility to A357300] which affects fatty acid metabolic process] which results in increased abundance of Sphingomyelins, in Adipose Tissue, Brown (PMID 31048375)
- [Ozone affects phospholipid metabolic process] which results in increased abundance of Sphingomyelins, in Lung (PMID 37202362)
- Rosiglitazone inhibits the reaction [[Ozone affects phospholipid metabolic process] which results in increased abundance of Sphingomyelins], in Lung (PMID 37202362)
- [[Air Pollutants results in increased abundance of Particulate Matter] which affects sphingolipid metabolic process] which results in increased abundance of Sphingomyelins, in Liver (PMID 36858098)
- [[perfluorohexanesulfonic acid co-treated with Dietary Fats co-treated with Dietary Carbohydrates] affects sphingomyelin metabolic process] which affects the abundance of Sphingomyelins, in Serum (PMID 32991729)
- [[perfluorooctane sulfonic acid co-treated with Dietary Fats co-treated with Dietary Carbohydrates] affects sphingomyelin metabolic process] which affects the abundance of Sphingomyelins, in Serum (PMID 32991729)
- SMPD1 gene mutant form inhibits the reaction [[Streptozocin affects sphingomyelin metabolic process] which affects the abundance of Sphingomyelins], in Retina, Mitochondria (PMID 32481596)
- [furan affects xenobiotic metabolic process] which results in increased abundance of Sphingomyelins, in Liver (PMID 32251705)
